Terpenoids and geraniol biosynthetic pathways
Sustainable Production
of Bio-Based Geraniol: Heterologous
Expression of Early Terpenoid Pathway Enzymes in Chlamydomonas
reinhardtii
. Federico Perozeni, et al. ACS Synth Biol. 2025 Aug 26;14(9). PMC12455652, F1

Terpenoids and geraniol biosynthetic pathways. (A) C. reinhardtii hypothetical terpenoid metabolism. A series of arrows represent a series of reactions; the number of arrows is not correlated to the number of reactions. Dotted squares and arrows identify metabolites or transporters whose presence is still unknown. Molecule abbreviations: PYR, pyruvate; GAP, glyceraldehyde 3-phosphate; 6PG, 6-phosphogluconate; GPP, geranyl diphosphate; FPP, farnesyl diphosphate; GGPP, geranylgeranyl diphosphate; IPP, isopentenyl diphosphate; and DMAPP, dimethylallyl diphosphate. Enzyme abbreviation (blue bold written): DXS, 1-deoxy-d-xylulose-5-phosphate synthase; GGPP, geranylgeranyl diphosphate synthase; PYS, phytoene synthase; GGR, geranyl geranyl reductase; SPPS, solanesyl diphosphate synthase; and SQS, squalene synthase. (B) Geraniol biosynthetic pathway. Enzymes are orange with their abbreviation
